Thiamine diphosphate biosynthesis in Coxiella burnetii (strain RSA 331 / Henzerling II)

Class: Cofactor biosynthesis

Member: Thiazole synthase, gene thiG (COXBURSA331_A0440), UniProt A9NB65, EC 2.8.1.10
  [ThiS sulfur-carrier protein]-C-terminal-Gly-aminoethanethioate + 2-iminoacetate + 1-deoxy-D-xylulose 5-phosphate = [ThiS sulfur-carrier protein]-C-terminal Gly-Gly + 2-[(2R,5Z)-2-carboxy-4-methylthiazol-5(2H)-ylidene]ethyl phosphate + 2 H2O + H(+) [RHEA:26297]
  Location: Cytoplasm
  Function: Catalyzes the rearrangement of 1-deoxy-D-xylulose 5-phosphate (DXP) to produce the thiazole phosphate moiety of thiamine. Sulfur is provided by the thiocarboxylate moiety of the carrier protein ThiS. In vitro, sulfur can be provided by H(2)S.
  Evidence for the pathway: by sequence model
